Pathway figure: Main metabolic pathways in S
Paper: Modulating redox metabolism to improve isobutanol production in Shimwellia blattae. Miguel G. Acedos, et al. Biotechnol Biofuels. 2021;14:8. PMC7789792, F2
Candidate Homo sapiens genes, from OCR of the figure and alias matching: WDTC1, PAEP, LDHA, AR, MAEA

Caption: Main metabolic pathways in S. blattae, glycolysis, oxidative pentose phosphate pathway (OPPP), non-oxidative pentose phosphate pathway (NOPPP), Entner–Doudoroff pathway (EDP), and tricarboxylic acid (TCA) cycle. PTS, glucose phosphotransferase system; Zwf, glucose-6-phosphate dehydrogenase; Gnd, 6-phosphogluconate dehydrogenase; KDGP, 2-keto-3-deoxy-6-phosphogluconate; G3P, glyceraldehyde-3-phosphate; GapA, glyceraldehyde-3 phosphate dehydrogenases; AceF, pyruvate dehydrogenase; MaeA, NAD-dependent malic enzyme; MaeB, NADP-dependent malic enzyme; MDH, malate dehydrogenase; Icd, isocitrate dehydrogenase; α-KGDH, α-ketoglutarate dehydrogenase; PntAB, membrane-bound transhydrogenase; SthA, soluble transhydrogenase; PpnK, NAD kinase; PEP, phosphoenolpyruvate.; AdhE, aldehyde-alcohol dehydrogenase; IdhA, D-lactate dehydrogenase; IldD, L-lactate dehydrogenase
